MNXR188594: Orotidine-5'-phosphate decarboxylase

Reaction: orotidine 5'-phosphate + H(+) = UMP + CO2
Mass and charge balanced.
Compounds:
- orotidine 5'-phosphate (MNXM1103557; chebi:57538), C10H10N2O11P, charge -3, SMILES O=C1C=C(C(=O)[O-])N([C@@H]2O[C@H](COP(=O)([O-])[O-])[C@@H](O)[C@H]2O)C(=O)N1
- H(+) (MNXM1; mnx:PROTON), H, charge 1, SMILES [H+]
- UMP (MNXM1104823; chebi:57865), C9H11N2O9P, charge -2, SMILES O=C1C=CN([C@@H]2O[C@H](COP(=O)([O-])[O-])[C@@H](O)[C@H]2O)C(=O)N1
- CO2 (MNXM13; chebi:16526), CO2, charge 0, SMILES O=C=O
EC numbers: 4.1.1.23 (orotidine-5'-phosphate decarboxylase)

The same reaction in each source database:
- BiGG OMPDC (Orotidine-5'-phosphate decarboxylase): CO2 CO2 + UMP C9H11N2O9P = H+ + Orotidine 5'-phosphate
- KEGG R00965 (orotidine-5'-phosphate carboxy-lyase (UMP-forming)): Orotidine 5'-phosphate <=> UMP + CO2
- MetaCyc OROTPDECARB-RXN: orotidine 5'-phosphate + H+ => UMP + CO2
- Rhea 11596: orotidine 5'-phosphate + H(+) = UMP + CO2
- SABIO-RK 463: Orotidine 5'-phosphate = CO2 + UMP
- ModelSEED rxn00710 (orotidine-5'-phosphate carboxy-lyase (UMP-forming); ODCase; OMP decarboxylase; OMP-DC; OMPdcase; Orotidine-5'-phosphate carboxy-lyase; Orotidine-5'-phosphate decarboxylase; Orotidylic decarboxylase; R00965; UMP synthase; Uridine 5'-monophosphate synthase; orotate decarboxylase; orotate monophosphate decarboxylase; orotic decarboxylase; orotidine 5'-phosphate decarboxylase; orotidine monophosphate decarboxylase; orotidine phosphate decarboxylase; orotidine-5'-monophosphate decarboxylase; orotidine-5'-phosphate carboxy-lyase; orotidine-5'-phosphate decarboxylase; orotidine-5-phosphatedecarboxylase; orotidine-phosphate decarboxylase; orotidylic acid decarboxylase; orotidylic decarboxylase; orotodylate decarboxylase): H+ + Orotidylic acid = CO2 + UMP
- ModelSEED rxn28054 (UMP synthase; ODCase; OMP decarboxylase; OMP-DC; OMPdcase; OROTPDECARB-RXN.d; Orotidine-5'-phosphate carboxy-lyase; Orotidine-5'-phosphate decarboxylase; Orotidylic decarboxylase; Uridine 5'-monophosphate synthase; orotate decarboxylase; orotate monophosphate decarboxylase; orotic decarboxylase; orotidine 5'-phosphate decarboxylase; orotidine monophosphate decarboxylase; orotidine phosphate decarboxylase; orotidine-5'-monophosphate decarboxylase; orotidine-5'-phosphate carboxy-lyase; orotidine-5'-phosphate carboxy-lyase (UMP-forming); orotidine-5'-phosphate decarboxylase; orotidine-5-phosphatedecarboxylase; orotidine-phosphate decarboxylase; orotidylic acid decarboxylase; orotidylic decarboxylase; orotodylate decarboxylase): H+ + Orotidylic acid = CO2 + UMP
- ModelSEED rxn38244 (OROTPDECARB-RXN.e; ODCase; OMP decarboxylase; OMP-DC; OMPdcase; Orotidine-5'-phosphate carboxy-lyase; Orotidine-5'-phosphate decarboxylase; Orotidylic decarboxylase; UMP synthase; Uridine 5'-monophosphate synthase; orotate decarboxylase; orotate monophosphate decarboxylase; orotic decarboxylase; orotidine 5'-phosphate decarboxylase; orotidine monophosphate decarboxylase; orotidine phosphate decarboxylase; orotidine-5'-monophosphate decarboxylase; orotidine-5'-phosphate carboxy-lyase; orotidine-5'-phosphate carboxy-lyase (UMP-forming); orotidine-5'-phosphate decarboxylase; orotidine-5-phosphatedecarboxylase; orotidine-phosphate decarboxylase; orotidylic acid decarboxylase; orotidylic decarboxylase; orotodylate decarboxylase): H+ + Orotidylic acid = CO2 + UMP
- VMH OMPDC: h + Orotidine 5-phosphate => Carbon dioxide + UMP
